Levocarnitine chloride (JAN)
KEGG drug D02030

Properties
- Formula: C7H16NO3. Cl
- Exact mass: 197.0819
- Mol weight: 197.66

Efficacy
- Replenisher (carnitine)

Diseases
- Carnitine deficiency

Classification
- Anatomical Therapeutic Chemical (ATC) classification > A ALIMENTARY TRACT AND METABOLISM > A16 OTHER ALIMENTARY TRACT AND METABOLISM PRODUCTS > A16A OTHER ALIMENTARY TRACT AND METABOLISM PRODUCTS > A16AA Amino acids and derivatives > A16AA01 Levocarnitine

Comment
- ATC code: A16AA01
- Chemical structure group: DG00143
- Product (DG00143): D02176<JP/US>

Cross-references
- CAS: 6645-46-1
- PubChem: 7849092
- ChEBI: 233463
- LigandBox: D02030
- J-GLOBAL: J240.217C
